Pathway: isopentenyl diphosphate biosynthesis via DXP pathway
Organism: Shigella boydii serotype 4 (strain Sb227)

Class: Isoprenoid biosynthesis

Sub-pathway: isopentenyl diphosphate from 1-deoxy-D-xylulose 5-phosphate
Step 2 of 6: 2-C-methyl-D-erythritol 4-phosphate cytidylyltransferase, gene ispD (SBO_2773), UniProt Q31XA9, EC 2.7.7.60
  2-C-methyl-D-erythritol 4-phosphate + CTP + H(+) = 4-CDP-2-C-methyl-D-erythritol + diphosphate [RHEA:13429]
  Function: Catalyzes the formation of 4-diphosphocytidyl-2-C-methyl-D-erythritol from CTP and 2-C-methyl-D-erythritol 4-phosphate (MEP).
  Evidence for the pathway: by sequence model
Step 3 of 6: 4-diphosphocytidyl-2-C-methyl-D-erythritol kinase, gene ispE (SBO_1859), UniProt Q31ZQ1, EC 2.7.1.148
  4-CDP-2-C-methyl-D-erythritol + ATP = 4-CDP-2-C-methyl-D-erythritol 2-phosphate + ADP + H(+) [RHEA:18437]
  Function: Catalyzes the phosphorylation of the position 2 hydroxy group of 4-diphosphocytidyl-2C-methyl-D-erythritol.
  Evidence for the pathway: by sequence model
Step 4 of 6: 2-C-methyl-D-erythritol 2,4-cyclodiphosphate synthase, gene ispF (SBO_2774), UniProt Q31XA8, EC 4.6.1.12
  4-CDP-2-C-methyl-D-erythritol 2-phosphate = 2-C-methyl-D-erythritol 2,4-cyclic diphosphate + CMP [RHEA:23864]
  Cofactors: a divalent metal cation
  Function: Involved in the biosynthesis of isopentenyl diphosphate (IPP) and dimethylallyl diphosphate (DMAPP), two major building blocks of isoprenoid compounds. Catalyzes the conversion of 4-diphosphocytidyl-2-C-methyl-D-erythritol 2-phosphate (CDP-ME2P) to 2-C-methyl-D-erythritol 2,4-cyclodiphosphate (ME-CPP) with a corresponding release of cytidine 5-monophosphate (CMP).
  Evidence for the pathway: by sequence model
Step 5 of 6: 4-hydroxy-3-methylbut-2-en-1-yl diphosphate synthase (flavodoxin), gene ispG (SBO_2539), UniProt Q31XX5, EC 1.17.7.3
  (2E)-4-hydroxy-3-methylbut-2-enyl diphosphate + oxidized [flavodoxin] + H2O + 2 H(+) = 2-C-methyl-D-erythritol 2,4-cyclic diphosphate + reduced [flavodoxin] [RHEA:43604]
  Cofactors: [4Fe-4S] cluster
  Function: Converts 2C-methyl-D-erythritol 2,4-cyclodiphosphate (ME-2,4cPP) into 1-hydroxy-2-methyl-2-(E)-butenyl 4-diphosphate.
  Evidence for the pathway: by sequence model
Step 6 of 6: 4-hydroxy-3-methylbut-2-enyl diphosphate reductase, gene ispH (SBO_0028), UniProt Q326J4, EC 1.17.7.4
  isopentenyl diphosphate + 2 oxidized [2Fe-2S]-[ferredoxin] + H2O = (2E)-4-hydroxy-3-methylbut-2-enyl diphosphate + 2 reduced [2Fe-2S]-[ferredoxin] + 2 H(+) [RHEA:24488]
  dimethylallyl diphosphate + 2 oxidized [2Fe-2S]-[ferredoxin] + H2O = (2E)-4-hydroxy-3-methylbut-2-enyl diphosphate + 2 reduced [2Fe-2S]-[ferredoxin] + 2 H(+) [RHEA:24825]
  Cofactors: [4Fe-4S] cluster
  Evidence for the pathway: by sequence model
